Drug: Kyoseihatekigan
KEGG drug D09065

Properties:
  Component: Forsythia fruit, Platycodon root, Glycyrrhiza, Amomum seed, Cnidium rhizome, Myrobalan, Gambir, Peppermint, Rhubarb

Efficacy:
  Anti-inflammatory

Classification:
  Classification of Japanese OTC drugs > Kampo preparations > 78 Kampo formulas (210 formulas)
  Risk category of Japanese OTC drugs > Second-class OTC drugs > TCM formulas > Kyoseihatekigan
  Traditional Chinese Medicine in Japan > Formulas > Diaphoretic formulas > Diaphoretic dformulas pungent in flavor and cool in property
  Traditional Chinese Medicine in Japan > Formulas > Other formulas > Formulas for treating throat pains

Cross-references:
  PubChem: 96025746
